Type: protein
Organism: Homo sapiens

Targets:
1. [this protein] up-regulates PPARG (indirect). PMID 19577541
2. [this protein] up-regulates FZD3 by binding. PMID 15578921, PMID 16273260
3. [this protein] up-regulates FZD6 by binding. PMID 16273260
4. [this protein] up-regulates LRP5 by binding. PMID 15578921
5. [this protein] up-regulates LRP6 by binding. PMID 15578921

Regulator: WNT5B
Identifier: Q9H1J7
Protein name: Protein Wnt-5b